CDHR2
Organism: Homo sapiens

Complexes listed under this subunit:
CDHR2 x4 [PDB; PDB:7n86, PDB:5czr]